TGF-beta receptor signaling in skeletal dysplasias
Organism: Homo sapiens. WikiPathways WP4816.
Classified as: altered transforming growth factor-beta signaling pathway; geleophysic dysplasia; transforming growth factor-beta superfamily mediated signaling pathway; geleophysic dysplasia 3; Loeys-Dietz syndrome; Camurati-Engelmann disease; Loeys-Dietz syndrome 1; Loeys-Dietz syndrome 2

This diagram shows which skeletal dysplasias are caused by abnormalities in in TGF-beta signaling. The diagram is based on pathway: TGF-beta Receptor Signaling (Homo sapiens)

Dotted arrows indicates that a disease is caused by mutation in the respective gene.

The exact role of ADAMTS10 and ADAMTSL2 is currently unknown, they are known to interact with FBN1.

The Transforming growth factor beta (TGFB) signaling pathway is involved in many cellular processes in both the adult organism and the developing embryo including cell growth, cell differentiation, apoptosis, cellular homeostasis and other cellular functions. In spite of the wide range of cellular processes that the TGFB signaling pathway regulates, the process is relatively simple. TGFB superfamily ligands bind to a type II receptor, which recruits and phosphorylates a type I receptor. The type I receptor then phosphorylates receptor-regulated SMADs (R-SMADs) which can now bind the coSMAD SMAD4. R-SMAD/coSMAD complexes accumulate in the nucleus where they act as transcription factors and participate in the regulation of target gene expression. (source: Wikipedia).

Steps of the pathway (the order is not curated; it follows the arrows of the diagram):
1. ITGB6 -| (LTBP3, LTBP1)
2. (LTBP3, LTBP1) -| TGFB1
3. TGFB1 -> OMIM:131300 Camurati-Engelmann disease (dashed line)
4. THBS1 -| (LTBP3, LTBP1)
5. LTBP3 -> OMIM:617809 Geleophysic dysplasia 3 (dashed line)
6. (TGFB1, INHBA) -> TGFBR2 (inhibited by FBN1)
7. (TGFB1, INHBA) -> TGFBR1 (inhibited by FBN1)
8. TGFBR1 binds TGFBR2 (inhibited by (FKBP1A, BAMBI))
9. FST -| INHBA
10. NOG -| BMP4
11. (TGFBR1, TGFBR2) binds (SMAD9, SMAD1, SMAD3, SMAD2, SMAD5) (promoted by ZFYVE9; inhibited by (LEFTY1, LEFTY2); PMID 20621048)
12. (SMAD9, SMAD1, SMAD3, SMAD2, SMAD5) -> Cofactor (promoted by SMAD4; inhibited by SMAD7, SMAD6, MAPK3)
13. TGFBR1 -> OMIM:609192 Loeys-Dietz syndrome 1 (dashed line)
14. TGFBR2 -> OMIM:610168 Loeys-Dietz syndrome 2 (dashed line)
15. MIR302A -> (LEFTY1, LEFTY2) (PMID 20621048)
16. ENG binds TGFBR3
17. ENG binds TGFBR1
18. WNT1 -> CTNNB1
19. CTNNB1 -> LEF1
20. LIF -> JAK1
21. JAK1 -> STAT3
22. SMAD4 -> OMIM:139210 Myhre syndrome (dashed line)
23. TNF -> MAPK9
24. MAPK9 -> JUN
25. JUN -> FOS
26. TFE3 -> SERPINE1
27. IFNG -> STAT1
28. STAT1 -> SMAD7
29. TGFB1 -> SMAD2
30. SMAD2 -> SMAD6
31. SMAD2 -> SMAD7
32. BMP4 -> SMAD1
33. SMAD1 -> SMAD6
34. SMAD1 -> SMAD7
35. TNF -> NFKB1
36. NFKB1 -> SMAD7
37. EGF -> HRAS
38. HRAS -> MAPK3
39. HRAS -> (TGIF (TGIF1), SKI, SKIL)
40. (TGIF (TGIF1), SKI, SKIL) -| (EP300, CREBBP)

Also drawn, without a connecting line: ADAMTS10; ADAMTSL2; SPP1; ZFHX1B (ZEB2); RUNX2; RUNX3; FOXH1; ZNF423

Gene products (59): TGFBR3, ZEB2, TGFB1, SMAD9, JAK1, MAPK9, SMAD1, RUNX2, ADAMTSL2, TGIF1, SKI, SMAD4, BMP4, TNF, FST, FKBP1A, SPP1, FBN1, LTBP3, WNT1, TGFBR2, THBS1, LIF, NOG, LEF1, ENG, SMAD6, ADAMTS10, SKIL, ZNF423, MAPK3, RUNX3, TGFBR1, NFKB1, SMAD3, BAMBI, EP300, SERPINE1, INHBA, LTBP1, SMAD2, STAT3, MIR302A, ZFYVE9, IFNG, JUN, SMAD7, FOXH1, HRAS, CTNNB1, FOS, TFE3, EGF, STAT1, CREBBP, SMAD5, ITGB6, LEFTY1, LEFTY2

Diagram labels: Ligands; Exact role unknown; Accessory receptor; Repressors; Rsmads; Co-smads; Cofactors; Co-Smads; R-Smads
Notes on components:
- THBS1: there are 5 types of tsp
References:
- Ivey KN et al. (2010) MicroRNAs as regulators of differentiation and cell fate decisions. Cell Stem Cell. PMID 20621048
- Massague J (2000) How cells read TGF-beta signals. Nat Rev Mol Cell Biol. PMID 11252892
- Massague J et al. (2000) TGFbeta signaling in growth control, cancer, and heritable disorders. Cell. PMID 11057902